Procollagen 5-(D-galactosyl)-L-lysine (cpd03290) in ModelSEED biochemistry

formula C13H24N3O8R2, charge 1, mass 325.0; SMILES *NC(=O)[C@H](CC[C@H](C[NH3+])O[C@@H]1O[C@H](CO)[C@H](O)[C@H](O)[C@H]1O)NC(*)=O

Synonyms: 5-(D-Galactosyloxy)-L-lysine-procollagen; Procollagen 5-(D-galactosyloxy)-L-lysine; Procollagen beta-D-galactosyl-L-hydroxylysine

KEGG C04487

Formed in:
- UDP-galactose + 5-Hydroxylysine <=> UDP + H+ + Procollagen 5-(D-galactosyl)-L-lysine (rxn02423, EC 2.4.1.50)
Consumed in:
- UDP-glucose + Procollagen 5-(D-galactosyl)-L-lysine <=> UDP + 1,2-D-Glucosyl-5-D-(galactosyloxy)-L-lysine-procollagen (rxn06708, EC 2.4.1.66)